Ano10 (MGI:MGI:2143103)
Organism: Mus musculus
Type: Gene Ontology causal activity model

Annotated activities:
- Ano10 has not intracellularly calcium-gated chloride channel activity; occurs in fetal thymocyte [direct assay: PMID 23532839]
- Ano10 has not intracellularly calcium-gated chloride channel activity; occurs in experimentally modified cell in vitro [direct assay: PMID 23532839]
- Ano10 has not phospholipid scramblase activity; occurs in fetal thymocyte [direct assay: PMID 23532839]
- Ano10 has not phospholipid scramblase activity; occurs in experimentally modified cell in vitro [direct assay: PMID 23532839]
Other statements:
- Ano10 (located in intracellular anatomical structure) [direct assay: PMID 20056604]
- Ano10 (located in plasma membrane) [direct assay: PMID 20056604]